MNXR111055: choline,reduced-ferredoxin:oxygen oxidoreductase

Reaction: 2 a reduced ferredoxin [iron-sulfur] cluster (MNXM169) + 2 H(+) (MNXM1) + O2 (MNXM735438) + choline (MNXM90) = 2 an oxidized ferredoxin [iron-sulfur] cluster (MNXM178) + betaine aldehyde (MNXM457) + 2 H2O (WATER)
Mass and charge balanced.
EC numbers: 1.14.15.7 (choline monooxygenase)

The same reaction in each source database:
- KEGG R07409 (choline,reduced-ferredoxin:oxygen oxidoreductase): Choline + Oxygen + 2 Reduced ferredoxin + 2 H+ <=> Betaine aldehyde + 2 H2O + 2 Oxidized ferredoxin
- ModelSEED rxn07270 (choline,reduced-ferredoxin:oxygen oxidoreductase; R07409): O2 + 2 H+ + Choline + 2 Reducedferredoxin = 2 H2O + Betaine aldehyde + 2 Oxidizedferredoxin
- ModelSEED rxn32749 (choline,reduced-ferredoxin:oxygen oxidoreductase; rxn945_p): O2 + 2 H+ + Choline + 2 Reducedferredoxin = 2 H2O + Betaine aldehyde + 2 Oxidizedferredoxin
